MNXR155953: DM rna

Reaction: RNA c (MNXM1094100) [side 1] = RNA c (MNXM1094100) [side 2]
Mass and charge balanced. Transport between compartments.
Compounds:
- RNA c (MNXM1094100; biggM:rna)

The same reaction in each source database:
- BiGG DM_rna_c (DM rna): RNA c [model boundary] = RNA c [cytosol]
